# Yap1 (Yes1 associated transcriptional regulator)

Organism: Rattus norvegicus
Source: PhosphoSitePlus regulatory sites

Modified sites with a known effect (2):
- S112 phosphorylation: PQHVRAHsSPASLQL | function: protein degradation; intracellular localization; activity, inhibited | process: apoptosis, induced; transcription, inhibited | PMID 27369082; 33568044; 35320001
- S363 phosphorylation: TYHSRDEsTDSGLSM | function: protein degradation | process: apoptosis, induced; transcription, inhibited | PMID 27194756; 33568044

Protein type: Oncoprotein; Transcription, coactivator/corepressor
UniProt: Q2EJA0
